Relations of Homo sapiens MINPP1 in PathBank, through Pathway Commons
These relations were computed from reaction records, so a cited paper may support only one of the underlying steps.

MINPP1 catalyses a step that follows the step catalysed by CYP21A2; CYP2U1; CYP4A11; CYP4F8.
MINPP1 catalyses a step that precedes the step catalysed by MTAP; NT5C2; PYGL; TYMP; UPP2.